mitochondrial L-carnitine shuttle

5 reactions in ModelSEED biochemistry, ordered through shared intermediates.

1. Palmitoyl-CoA:L-carnitine O-palmitoyltransferase (rxn01409): Palmitoyl-CoA + Carnitine <=> CoA + L-Palmitoylcarnitine. EC 2.3.1.21; dG'0 0.4 +/- 0.0 kcal/mol (openTECR)
2. Transport of L-carnitine and O-acyl-L-carnitine (rxn09774): Carnitine [outside] + O-Acetylcarnitine [inside] <=> Carnitine [inside] + O-Acetylcarnitine [outside]
3. RXN-9918.c (rxn25935): Carnitine + Fatty-Acyl-CoA <=> CoA + O-Acyl-L-Carnitines. EC 2.3.1.21
4. Transport of L-carnitine and O-acyl-L-carnitine (rxn27347): Carnitine [outside] + O-Acyl-L-Carnitines [inside] <=> Carnitine [inside] + O-Acyl-L-Carnitines [outside]
5. unnamed reaction (rxn42522): Carnitine + Long-Chain-Acyl-CoAs <=> CoA + O-Long-Chain-Acyl-L-Carnitines

Classes: Fatty Acid and Lipid Degradation; Degradation/Utilization/Assimilation